Pathway: L-methionine biosynthesis via de novo pathway
Organism: Pelobacter propionicus (strain DSM 2379 / NBRC 103807 / OttBd1)

Class: Amino-acid biosynthesis

Sub-pathway: O-acetyl-L-homoserine from L-homoserine
Step 1 of 1: Homoserine O-acetyltransferase, gene metXA (Ppro_3500), UniProt A1AUS2, EC 2.3.1.31
  L-homoserine + acetyl-CoA = O-acetyl-L-homoserine + CoA [RHEA:13701]
  Location: Cytoplasm
  Function: Transfers an acetyl group from acetyl-CoA to L-homoserine, forming acetyl-L-homoserine.
  Evidence for the pathway: by sequence model
